An enzyme class
Reactions measured:
- H2O + Trehalose 6-phosphate <-> Phosphate + alpha,alpha-Trehalose

EC 3.1.3.12, trehalose-phosphatase (SABIO-RK enzyme)
Other names: alpha,alpha-trehalose-6-phosphate phosphohydrolase; trehalose 6-phosphatase; trehalose 6-phosphate phosphatase; trehalose-6-phosphate phosphohydrolase
Class: Hydrolases > Acting on ester bonds > Phosphoric monoester hydrolases